Enzyme class EC 1.6.6.-: Oxidoreductases > Acting on NADH or NADPH > With a nitrogenous group as acceptor

Members:

- EC 1.6.6.1: Transferred entry: 1.7.1.1 (nitrate reductase (NADH))
- EC 1.6.6.2: Transferred entry: 1.7.1.2 (nitrate reductase [NAD(P)H])
- EC 1.6.6.3: Transferred entry: 1.7.1.3 (nitrate reductase (NADPH))
- EC 1.6.6.4: Transferred entry: 1.7.1.4 (nitrite reductase [NAD(P)H])
- EC 1.6.6.5: Transferred entry: 1.7.2.1 (nitrite reductase (NO-forming))
- EC 1.6.6.6: Transferred entry: 1.7.1.5 (hyponitrite reductase)
- EC 1.6.6.7: Transferred entry: 1.7.1.6 (azobenzene reductase)
- EC 1.6.6.8: Transferred entry: 1.7.1.7 (GMP reductase)
- EC 1.6.6.9: Deleted entry
- EC 1.6.6.10: Transferred entry: 1.7.1.9 (nitroquinoline-N-oxide reductase)
- EC 1.6.6.11: Transferred entry: 1.7.1.10 (hydroxylamine reductase (NADH))
- EC 1.6.6.12: Transferred entry: 1.7.1.11 (4-(dimethylamino)phenylazoxybenzene reductase)
- EC 1.6.6.13: Transferred entry: 1.7.1.12 (N-hydroxy-2-acetamidofluorene reductase)
